Pathway: dTTP biosynthesis
Organism: Legionella pneumophila (strain Corby)

Class: Pyrimidine metabolism

Member: Thymidylate synthase, gene thyA (LPC_3154), UniProt A5II41, EC 2.1.1.45
  dUMP + (6R)-5,10-methylene-5,6,7,8-tetrahydrofolate = 7,8-dihydrofolate + dTMP [RHEA:12104]
  Location: Cytoplasm
  Evidence for the pathway: by sequence model
